Therapeutic Uses of Traditional Chinese Medicines Against COVID-19
Therapeutic Uses of Traditional Chinese Medicines Against COVID-19. Manal Buabeid, et al. Infect Drug Resist. 2021;14:5017-5026. PMC8639285, F4

Mode of TCM action in a course of COVID-19 treatment. Blue arrows: Chinese medicines (CMs) might directly inhibit SRAS-CoV-2 adsorption and replication by interfering with virus’ binding to ACE2 and 3CL pro. CMs can also indirectly protect target organs by inhibiting the binding of SARS-CoV-2 to ACE2, regulating the balance of ACE2 in the body through the Ang/Mas pathway. Red arrows: CMs might reduce the production of inflammatory mediators, protect target organs, and relieve the deterioration caused by COVID-19 by anti-inflammatory and anti-oxidant effects through affecting the Ang/AT1R pathway. Yellow arrows: CMs might play an anti-inflammatory and immune regulatory role to prevent cytokine storm. Purple arrows: CMs also have an expectorant effect for relieving airway obstruction.
